Drug: Satraplatin (USAN/INN)
KEGG drug D05807

Properties
Formula: C4H6Cl2O4Pt. C6H13N. NH3
Exact mass: 499.0605
Mol weight: 500.28

Efficacy
Antineoplastic, Cell growth inhibitor

Targets
DNA

Class
Antineoplastic
DG01679  Platinum compound

Classification
Anatomical Therapeutic Chemical (ATC) classification > L ANTINEOPLASTIC AND IMMUNOMODULATING AGENTS > L01 ANTINEOPLASTIC AGENTS > L01X OTHER ANTINEOPLASTIC AGENTS > L01XA Platinum compounds > L01XA04 Satraplatin
Drug groups > Antineoplastic > DG01679  Platinum compound

Comment
Platinum compound
DNA alkylator
ATC code: L01XA04

Cross-references
CAS: 129580-63-8
PubChem: 47207468
ChEBI: 85609
